pyridoxal 5'-phosphate salvage II (plants) (MetaCyc pathway; reactions matched in BKMS-react)

- alcohol dehydrogenase (NADP+) (EC 1.1.1.2) [Homo sapiens AKR1A1, AKR7A3; Mus musculus Akr1a1; Saccharomyces cerevisiae S288C ADH6, ADH7, YPR1; Escherichia coli K-12 ahr, dkgA, dkgB, gpr, yahK, yeaE, yqhD]; pyridoxine 4-dehydrogenase (EC 1.1.1.65) [Saccharomyces cerevisiae S288C YPR127W; Escherichia coli K-12 pdxI; Arabidopsis thaliana PLR1]: pyridoxine + NADP+ = pyridoxal + NADPH + H+
   note: natural substrates
   ids: KEGG R01708; MetaCyc PYRIDOXINE-4-DEHYDROGENASE-RXN; SABIO-RK 1820; BRENDA BR29329
- pyridoxal kinase (EC 2.7.1.35) [Homo sapiens PDXK; Mus musculus Pdxk; Saccharomyces cerevisiae S288C BUD16, BUD17; Escherichia coli K-12 pdxK, pdxY; Arabidopsis thaliana PK; Bacillus subtilis subsp. subtilis str. 168 pdxK]; hydroxymethylpyrimidine kinase (EC 2.7.1.49) [Saccharomyces cerevisiae S288C THI20, THI21; Escherichia coli K-12 thiD; Arabidopsis thaliana TH1; Bacillus subtilis subsp. subtilis str. 168 thiD]: ATP + pyridoxine = ADP + pyridoxine 5'-phosphate
   note: natural substrates
   ids: KEGG R01909; MetaCyc PNKIN-RXN; SABIO-RK 1963; BRENDA BS357525
- pyridoxal kinase (EC 2.7.1.35) [Homo sapiens PDXK; Mus musculus Pdxk; Saccharomyces cerevisiae S288C BUD16, BUD17; Escherichia coli K-12 pdxK, pdxY; Arabidopsis thaliana PK; Bacillus subtilis subsp. subtilis str. 168 pdxK]: ATP + pyridoxal = ADP + pyridoxal 5'-phosphate
   note: natural substrates
   ids: KEGG R00174; MetaCyc PYRIDOXKIN-RXN; SABIO-RK 729; BRENDA BR47774
- pyridoxal 5'-phosphate synthase (EC 1.4.3.5) [Homo sapiens PNPO; Mus musculus Pnpo; Saccharomyces cerevisiae S288C PDX3; Escherichia coli K-12 pdxH; Arabidopsis thaliana PPOX1, PPOX2]: pyridoxine 5'-phosphate + O2 = pyridoxal 5'-phosphate + H2O2
   note: natural substrates
   ids: KEGG R00278; MetaCyc PNPOXI-RXN; SABIO-RK 778; BRENDA BR48819
- acid phosphatase (EC 3.1.3.2) [Homo sapiens ACP7, ACP5, ACP1, ACP2, ACP3; Mus musculus Acp7, Acp5, Acp1, Acp2, Acp3; Saccharomyces cerevisiae S288C PHO3, PHO5, PHO11, PHO12, DIA3, LTP1; Escherichia coli K-12 aphA; Arabidopsis thaliana PAP10, PAP11, PAP12, PAP13, PAP15, PAP17, PAP18, PAP19, PAP20, PAP21, PAP22, PAP23]; pyridoxal phosphatase (EC 3.1.3.74) [Homo sapiens PHOSPHO2, PDXP; Mus musculus Phospho2, Pdxp; Escherichia coli K-12 ybhA, yigL]: pyridoxine 5'-phosphate + H2O = pyridoxine + phosphate
   note: natural substrates
   ids: KEGG R01911; MetaCyc RXN-14181; SABIO-RK 1965; BRENDA BS374484
- acid phosphatase (EC 3.1.3.2) [Homo sapiens ACP7, ACP5, ACP1, ACP2, ACP3; Mus musculus Acp7, Acp5, Acp1, Acp2, Acp3; Saccharomyces cerevisiae S288C PHO3, PHO5, PHO11, PHO12, DIA3, LTP1; Escherichia coli K-12 aphA; Arabidopsis thaliana PAP10, PAP11, PAP12, PAP13, PAP15, PAP17, PAP18, PAP19, PAP20, PAP21, PAP22, PAP23]; 4-phytase (EC 3.1.3.26); pyridoxal phosphatase (EC 3.1.3.74) [Homo sapiens PHOSPHO2, PDXP; Mus musculus Phospho2, Pdxp; Escherichia coli K-12 ybhA, yigL]; 3-phytase (EC 3.1.3.8) [Bacillus subtilis subsp. subtilis str. 168 phy]: pyridoxal 5'-phosphate + H2O = pyridoxal + phosphate
   note: natural substrates
   ids: KEGG R00173; MetaCyc 3.1.3.74-RXN; SABIO-RK 728; BRENDA BR48524
- pyridoxal 5'-phosphate synthase (EC 1.4.3.5) [Homo sapiens PNPO; Mus musculus Pnpo; Saccharomyces cerevisiae S288C PDX3; Escherichia coli K-12 pdxH; Arabidopsis thaliana PPOX1, PPOX2]: pyridoxamine 5'-phosphate + H2O + O2 = pyridoxal 5'-phosphate + NH3 + H2O2
   note: natural substrates
   ids: KEGG R00277; MetaCyc PMPOXI-RXN; SABIO-RK 777; BRENDA BR36881
- pyridoxal kinase (EC 2.7.1.35) [Homo sapiens PDXK; Mus musculus Pdxk; Saccharomyces cerevisiae S288C BUD16, BUD17; Escherichia coli K-12 pdxK, pdxY; Arabidopsis thaliana PK; Bacillus subtilis subsp. subtilis str. 168 pdxK]; hydroxymethylpyrimidine kinase (EC 2.7.1.49) [Saccharomyces cerevisiae S288C THI20, THI21; Escherichia coli K-12 thiD; Arabidopsis thaliana TH1; Bacillus subtilis subsp. subtilis str. 168 thiD]: ATP + pyridoxamine = ADP + pyridoxamine 5'-phosphate
   note: natural substrates
   ids: KEGG R02493; MetaCyc PYRAMKIN-RXN; BRENDA BS357527
- acid phosphatase (EC 3.1.3.2) [Homo sapiens ACP7, ACP5, ACP1, ACP2, ACP3; Mus musculus Acp7, Acp5, Acp1, Acp2, Acp3; Saccharomyces cerevisiae S288C PHO3, PHO5, PHO11, PHO12, DIA3, LTP1; Escherichia coli K-12 aphA; Arabidopsis thaliana PAP10, PAP11, PAP12, PAP13, PAP15, PAP17, PAP18, PAP19, PAP20, PAP21, PAP22, PAP23]; pyridoxal phosphatase (EC 3.1.3.74) [Homo sapiens PHOSPHO2, PDXP; Mus musculus Phospho2, Pdxp; Escherichia coli K-12 ybhA, yigL]: pyridoxamine 5'-phosphate + H2O = pyridoxamine + phosphate
   note: natural substrates
   ids: KEGG R02494; MetaCyc RXN-14046; SABIO-RK 2424; BRENDA BS374481
Gene names in square brackets are Swiss-Prot proteins with that EC number.